Mapk1 (mitogen-activated protein kinase 1)
Mus musculus, PhosphoSitePlus regulatory sites

Protein type: EC 2.7.11.24; KINASE; Kinase, protein; Protein kinase, CMGC; Protein kinase, Ser/Thr (non-receptor)
UniProt: P63085

Modified sites with a known effect (3):
- T183 phosphorylation: HDHTGFLtEYVATRW | domain Pkinase | function: intracellular localization; enzymatic activity, induced | process: carcinogenesis, induced; carcinogenesis, inhibited; cell growth, inhibited; transcription, induced; signaling pathway regulation; transcription, altered; neural plasticity; cell growth, induced; apoptosis, inhibited; cytoskeletal reorganization | protein binding: GAB1 (induced) | PMID 10593929; 10608864; 10867029; 11934884; 1319055; 15788406; 15975986; 16103085; 19004831; 21562256; 21706057; 21813649; 21887248; 21917714; 25584415; 33288902; 34191798; 36733497; 37160873; 7504457
- Y185 phosphorylation: HTGFLTEyVATRWYR | domain Pkinase | function: intracellular localization; enzymatic activity, induced | process: carcinogenesis, induced; carcinogenesis, inhibited; cell growth, inhibited; transcription, induced; signaling pathway regulation; transcription, altered; neural plasticity; cell growth, induced; apoptosis, inhibited; cytoskeletal reorganization | protein binding: GAB1 (induced) | PMID 10593929; 10608864; 10867029; 11934884; 1319055; 15788406; 15975986; 16103085; 19004831; 21562256; 21706057; 21813649; 21887248; 21917714; 25584415; 33288902; 34107247; 34191798; 36733497; 37160873; 7504457; 8444886
- T188 phosphorylation: FLTEYVAtRWYRAPE | domain Pkinase | function: intracellular localization | process: cytoskeletal reorganization; cell growth, altered | note: T 188 phosphorylation induces ERK nuclear localization and cardiac hypertrophy. | PMID 19060905
